Variant: FKTN deficiency
KEGG variant 2218v1, Homo sapiens
Type: Loss of function
Gene: FKTN  fukutin

Variations:
- mutations; OmimVar: 607440

Networks:
- O-Glycan biosynthesis (nt06013)

Diseases:
- Muscular dystrophy-dystroglycanopathy (H02307)

References:
- de Bernabe DB et al. A homozygous nonsense mutation in the fukutin gene causes a Walker-Warburg syndrome phenotype. J Med Genet 40:845-8 (2003) PMID:14627679
